Protein: LIME1 (Lck interacting transmembrane adaptor 1)
Organism: Homo sapiens
Source: PhosphoSitePlus regulatory sites
Protein type: Adaptor/scaffold; Membrane protein, integral
UniProt: Q9H400

Modified sites with a known effect (3):
- Y167 phosphorylation: ASPVVAEyARVQKRK | domain LIME1 | function: molecular association, regulation | protein binding: CSK (induced) | PMID 14610046
- Y200 phosphorylation: AAQVDVLySRVCKPK | domain LIME1 | function: molecular association, regulation | protein binding: CSK (induced) | PMID 14610046
- Y254 phosphorylation: SGPLENVyESIRELG | domain LIME1 | function: molecular association, regulation | protein binding: Lck (induced); Fyn (induced) | PMID 14610046
